Typical two-component system HK–RR signaling pathway and the potential inhibitor luteolin (Lut)
Structural Basis for the Inhibition of the Autophosphorylation Activity of HK853 by Luteolin. Yuan Zhou, et al. Molecules. 2019 Mar;24(5):933. PMC6429454, F1

Typical two-component system HK–RR signaling pathway and the potential inhibitor luteolin (Lut). (a) The detailed process of signal transduction via histidine kinase (HK) and the downstream response regulator (RR); (b) crystal structure of HK853cp-ADP complex []. HK853DHp was colored in red, HK853CA in blue, and the two adenosine diphosphate (ADP) molecules in green; (c) chemical construction of luteolin.
